Automatic matches of the figure's words to Homo sapiens gene names (unchecked): BRD2, MAPK3, TRPC6, SRC, MAPK1, GPR162, SLC8A1

Caption: Proposed effects of EO on the arteries (A) and heart (B). The well-documented acute action of EO (inhibition of α2 Na+ pumps), but not its chronic effect (α2 Na+ pump-mediated activation of the C-Src, ERK1/2, MAPK, and protein kinase cascade), is mimicked by digoxin. Sustained elevation of plasma EO leads, apparently via the protein kinase cascade, to increased expression of several arterial Ca2+ transporter proteins. These include Na+/Ca2+ exchanger-1 (NCX1), transient receptor potential cation channel, subfamily C, member 6 (TRPC6; component of receptor-operated channels), and the sarcoplasmic reticulum (SR) Ca2+ ATPase pump-2b (SERCA2b). These chronic effects of EO are blocked by digoxin (, , ), as indicated; digoxin may either mimic (not shown) or antagonize the acute effect of EO, depending upon the relative concentrations (). (Note: ouabain-digoxin antagonism has been demonstrated in arteries and neurons, but not yet in heart, as indicated by the question marks in B.) Chronically elevated plasma EO may also increase NCX1 expression in the heart by a C-Src-activated protein kinase cascade (, ). Acute Na+ pump inhibition by EO raises the cytosolic Na+ concentration ([Na+]CYT). This reduction in the Na+ electrochemical gradient, in turn, promotes net Ca2+ gain via NCX1, and a rise in both cytosolic and SR calcium concentrations, [Ca2+]CYT and [Ca2+]SR, respectively, and, thus enhances Ca2+signaling and contraction in both the heart and arteries [acute (green) pathways in A and B]. With increased NCX1 expression due to chronically elevated plasma EO, however, the heart and arteries apparently respond differently. The main role of NCX1 in the heart is to mediate Ca2+ extrusion and promote relaxation during diastole (), whereas in arteries, its main role seems to be to mediate Ca2+ entry and maintain tone (). Thus NCX1 upregulation in the heart should decrease contractility (B, chronic pathway), but in arteries it should increase contractility (A, chronic pathway). In other words, the acute and chronic effects of EO should be synergistic in arteries but antagonistic to one another in the heart. See text for further details.
Paper: Why isn't endogenous ouabain more widely accepted?. Mordecai P. Blaustein. Am J Physiol Heart Circ Physiol. 2014 Sep 1;307(5):H635-H639. PMC4187390, Fig. 2
Pathway figure: Proposed effects of EO on the arteries (A) and heart (B)
